Complement C5a (Complement C5b, C5, UniProt P01031)

Organism: Homo sapiens

Function:
Activation of C5 by a C5 convertase initiates the spontaneous assembly of the late complement components, C5-C9, into the membrane attack complex. C5b has a transient binding site for C6. The C5b-C6 complex is the foundation upon which the lytic complex is assembled.

Reactions it takes part in:
Complement C5 => Complement C5a + Complement C5b

Regulation:
[Properdin:Complement factor B-b:Complement C3b:Complement C5] activates (+) Complement C5a